Novofumigatonin biosynthesis (Aspergillus novofumigatus)
GO-CAM causal activity model. Organism: Aspergillus novofumigatus IBT 16806.
Gene products: nvfA, nvfB, nvfC, nvfD, nvfE, nvfF, nvfG, nvfH, nvfI, nvfJ, nvfK, nvfL, nvfM

Activities:
1. polyketide synthase activity, enabled by nvfA [direct assay: PMID 29968715]
   acetyl-CoA + malonyl-CoA + S-adenosyl-L-methioninate => 3,5-dimethylorsellinate [PMID 29968715]
   part of: novofumigatonin biosynthetic process [PMID 29968715]
2. geranylgeranyl diphosphate synthase activity, enabled by nvfB [direct assay: PMID 29968715]
   3,5-dimethylorsellinate + 2-trans,6-trans-farnesyl diphosphate(3-) => (3R)-farnesyl-2,3,5-trimethyl-6-oxido-4-oxocyclohexa-1,5-diene-1-carboxylate [PMID 29968715]
   part of: novofumigatonin biosynthetic process [PMID 29968715]
3. monooxygenase activity, enabled by nvfK [direct assay: PMID 29968715]
   (3R)-farnesyl-2,3,5-trimethyl-6-oxido-4-oxocyclohexa-1,5-diene-1-carboxylate => (3R)-[(10S)-11-epoxyfarnesyl]-2,3,5-trimethyl-6-oxido-4-oxocyclohexa-1,5-diene-1-carboxylate [PMID 29968715]
   part of: novofumigatonin biosynthetic process [PMID 29968715]
4. terpene synthase activity, enabled by nvfL [direct assay: PMID 29968715]
   output: asnovolin H(1−) [PMID 29968715]
   part of: novofumigatonin biosynthetic process [PMID 29968715]
   small-molecule activator (+): (3R)-[(10S)-11-epoxyfarnesyl]-2,3,5-trimethyl-6-oxido-4-oxocyclohexa-1,5-diene-1-carboxylate
5. oxidoreductase activity, enabled by nvfC [direct assay: PMID 29968715]
   asnovolin H(1−) => chermesin D(1−) [PMID 29968715]
   part of: novofumigatonin biosynthetic process [PMID 29968715]
6. methyltransferase activity, enabled by nvfJ [direct assay: PMID 29968715]
   chermesin D(1−) => chermesin D methyl ester [PMID 29968715]
   part of: novofumigatonin biosynthetic process [PMID 29968715]
7. oxidoreductase activity, enabled by nvfM [direct assay: PMID 29968715]
   chermesin D methyl ester => asnovolin J [PMID 29968715]
   part of: novofumigatonin biosynthetic process [PMID 29968715]
8. oxidoreductase activity, enabled by nvfH [direct assay: PMID 29968715]
   asnovolin J => asnovolin A [PMID 29968715]
   part of: novofumigatonin biosynthetic process [PMID 29968715]
9. oxidoreductase activity, enabled by nvfH [direct assay: PMID 29968715]
   chermesin D(1−) => asnovolin I [PMID 29968715]
   part of: novofumigatonin biosynthetic process [PMID 29968715]
10. methyltransferase activity, enabled by nvfJ [direct assay: PMID 29968715]
   asnovolin I => asnovolin K [PMID 29968715]
   part of: novofumigatonin biosynthetic process [PMID 29968715]
11. oxidoreductase activity, enabled by nvfM [direct assay: PMID 29968715]
   asnovolin K => asnovolin A [PMID 29968715]
   part of: novofumigatonin biosynthetic process [PMID 29968715]
12. oxidoreductase activity, enabled by nvfI [direct assay: PMID 29968715]
   asnovolin A => fumigatonoid A [PMID 29968715]
   part of: novofumigatonin biosynthetic process [PMID 29968715]
13. racemase and epimerase activity, enabled by nvfD [direct assay: PMID 29968715]
   input: fumigatonoid A [PMID 29968715]
   part of: novofumigatonin biosynthetic process [PMID 29968715]
   provides input for step 14 (nvfG ketoreductase activity) [direct assay: 29968715]
14. ketoreductase activity, enabled by nvfG [direct assay: PMID 29968715]
   output: fumigatonoid B [PMID 29968715]
   part of: novofumigatonin biosynthetic process [PMID 29968715]
15. oxidoreductase activity, enabled by nvfE [direct assay: PMID 29968715]
   fumigatonoid B => fumigatonoid C [PMID 29968715]
   part of: novofumigatonin biosynthetic process [PMID 29968715]
16. oxidoreductase activity, enabled by nvfF [direct assay: PMID 29968715]
   fumigatonoid C => novofumigatonin [PMID 29968715]
   part of: novofumigatonin biosynthetic process [PMID 29968715]